Involvement of CMA lysosomal degradation pathway of TXNDC5 in TM ECM protein accumulation
TXNDC5 in POAG: Promoting Extracellular Matrix Protein Accumulation and Raising Intraocular Pressure. Dan Song, et al. Invest Ophthalmol Vis Sci. 2026 Apr;67(4). PMC13104786, F9

Schematic representation of the involvement of CMA lysosomal degradation pathway of TXNDC5 in TM ECM protein accumulation. Treatment with TGFβ2 increased the expression of TXNDC5 and further promoted the expression of TGFβR2, which in turn promoted the increase of ECM protein. Intracellularlly, mutual recognition of the molecular chaperone Hsc70 with TXNDC5 protein and synergism with LAMP2A molecule promotes the entry of TXNDC5 protein into lysosomal degradation, and activation of CMA activity by AR7 leads to the entry of more TXNDC5 into lysosomal degradation, thereby reducing ECM accumulation. The expression of TXNDC5 in the aqueous humor of POAG patients was significantly higher than that of non-POAG patients. In the Ad.hTGFβ226/228-mediated high IOP mouse model, injection of si-TXNDC5 significantly improved Ad.hTGFβ226/228-mediated high IOP and ECM accumulation in TM tissue

Automatic matches of the figure's words to Homo sapiens gene names (unchecked): TGFBR1, TGFBR2, WAS
Automatic matches of the figure's words to Mus musculus gene names (unchecked): Tgfbr1, Tgfbr2, tm, Ad, cma, Was
